1,6-anhydro-N-acetylmuramate degradation in Synechococcus sp. (strain ATCC 27144 / PCC 6301 / SAUG 1402/1) (Anacystis nidulans)

Class: Amino-sugar metabolism

Member: Anhydro-N-acetylmuramic acid kinase, gene anmK (syc0456_d), UniProt Q5N4X3, EC 2.7.1.170
  1,6-anhydro-N-acetyl-beta-muramate + ATP + H2O = N-acetyl-D-muramate 6-phosphate + ADP + H(+) [RHEA:24952]
  Function: Catalyzes the specific phosphorylation of 1,6-anhydro-N-acetylmuramic acid (anhMurNAc) with the simultaneous cleavage of the 1,6-anhydro ring, generating MurNAc-6-P. Is required for the utilization of anhMurNAc either imported from the medium or derived from its own cell wall murein, and thus plays a role in cell wall recycling.
  Evidence for the pathway: by sequence model
